Text mining of the figure suggests these Homo sapiens genes: MAL, EGF, RAF1, CRK, GRB2, EGFR

Caption: Comparison of growth factor receptor signalling: This figure shows a comparison of ERK signalling from the EGF and Insulin receptors. At the top, a schematic of the EGF induced ERK pathway is shown in (A), with receptor degradation highlighted in red as it is the key process in generating a transient response, this is demonstrated in (B). All the lines in (B) represent simulated active ERK levels over 60 minutes. The blue line represents active ERK levels from the normal EGF model, the green line represents active ERK levels when the SOS negative feedback loop is knocked out, whereas the red line represents active ERK levels when receptor degradation is knocked out. At the bottom, a schematic of the Insulin induced ERK pathway is shown in (C), with the SOS feedback loop highlighted in red as it is the key process in generating a transient response, this is demonstrated in (D). All the lines in (D) represent simulated active ERK levels over 60 minutes. The blue line represents active ERK levels from the normal Insulin model, whilst the green line represents active ERK levels when the SOS negative feedback loop is knocked out. It should be noted that although not shown, both the EGF and Insulin receptor models do include the PI3K-Akt pathway.
Paper: Computational modelling of cancerous mutations in the EGFR/ERK signalling pathway. Richard J Orton, et al. BMC Syst Biol. 2009;3:100-100. PMC2764635, F8
Pathway figure: Comparison of growth factor receptor signalling: This figure shows a comparison of ERK signalling from the EGF and Insulin receptors
